Regulator: MNAT1
Type: protein
Organism: Homo sapiens
Identifier: P51948
Protein name: CDK-activating kinase assembly factor MAT1

Targets:
MNAT1 is a component of CAK complex (complex). PMID 30860024
MNAT1 up-regulates the activity of ESR1 by phosphorylation at Ser118. PMID 10949034
MNAT1 destabilizes TP53 by ubiquitination. PMID 30477538